Type: protein
Organism: Homo sapiens

Targets:
- [this protein] up-regulates the activity of DAB2IP by binding. PMID 27858941
- [this protein] down-regulates LRP6 by binding. PMID 22491013

Regulator: DAB2
Identifier: P98082
Protein name: Disabled homolog 2